Fatty acid biosynthesis       (tetradecanoic acid; c14:0) in Acinetobacter baumannii AYE
Subsystem of Curated model of A. baumannii AYE (BioModels MODEL2406250007), a genome-scale metabolic model of Acinetobacter baumannii AYE. It holds 1 reaction and 8 genes.

- Acetyl-ACP + 6 Malonyl-[acyl-carrier protein] + 12 NADPH => 6 Acyl carrier protein + 6 CO2 + 12 NADP+ + Tetradecanoyl-ACP in the cytosol. TETACP, encoded by ABAYE_RS07935 or ABAYE_RS08850 or ABAYE_RS11380 or (ABAYE_RS14915 and ABAYE_RS16180 and ABAYE_RS14690 and ABAYE_RS12850 and ABAYE_RS08270).